# microtubule-associated protein AIR9
KEGG ortholog K28096
Symbol: AIR9

[Functional classification]
* KEGG Orthology (KO) > Brite Hierarchies > Protein families: signaling and cellular processes > Cytoskeleton proteins
* Cytoskeleton proteins > Eukaryotic cytoskeleton proteins > Microtubules > Tubulin-binding proteins > Microtubule-associated proteins (MAPs)

[Genes in model organisms]
* Arabidopsis thaliana (thale cress): AIR9
* Oryza sativa japonica (Japanese rice): 4342403

[References]
* Buschmann H et al. Microtubule-associated AIR9 recognizes the cortical division site at preprophase and cell-plate insertion. Curr Biol 16:1938-43 (2006) PMID:17027491
